Prenylquinone biosynthesis in Coleus scutellarioides (Coleus) (Plectranthus scutellarioides)

Class: Cofactor biosynthesis

Member: 4-hydroxyphenylpyruvate dioxygenase, UniProt Q9ARF9, EC 1.13.11.27
  3-(4-hydroxyphenyl)pyruvate + O2 = homogentisate + CO2 [RHEA:16189]
  Cofactors: Fe cation
  Location: Cytoplasm
